propioin synthase
EC 4.1.2.35
Class: Lyases > Carbon-carbon lyases > Aldehyde-lyases
Systematic name: 4-hydroxy-3-hexanone propanal-lyase (propanal-forming)
Also called: 4-hydroxy-3-hexanone aldolase; 4-hydroxy-3-hexanone propanal-lyase

Reaction:
- 4-hydroxy-3-hexanone = 2 propanal

Reactions in KEGG:
- 2 Propanal <=> 4-Hydroxyhexan-3-one (R00038)

Substrates:
- 4-hydroxy-3-hexanone

Products:
- propanal

History:
- EC 4.1.2.35 created 1990

References:
- Morimoto S et al. Purification and properties of a new enzyme, propioin synthase in bakers' yeast which forms propioin from propionaldehyde. J Ferment Technol 66:7-12 (1988)
